Ptcd2 (MGI:MGI:1916177)
GO-CAM causal activity model. Organism: Mus musculus.

Annotated activities:
- Ptcd2 acts causally upstream of or within ventricular cardiac muscle tissue morphogenesis [PMID 18729827]
- Ptcd2 acts causally upstream of or within kidney development [PMID 18729827]
- Ptcd2 acts causally upstream of or within mitochondrion organization [PMID 18729827]
- Ptcd2 acts causally upstream of or within regulation of gene expression (input mt-Nd5) [PMID 18729827]
- Ptcd2 acts causally upstream of or within liver development [PMID 18729827]
- Ptcd2 acts causally upstream of or within regulation of mRNA processing [PMID 18729827]
- Ptcd2 acts causally upstream of or within muscle cell development [PMID 18729827]
- Ptcd2 acts causally upstream of or within heart development [PMID 18729827]
- Ptcd2 acts causally upstream of or within regulation of gene expression (input mt-Cytb) [PMID 18729827]
Other statements:
- Ptcd2 (located in mitochondrion) [PMID 18729827]